# Spirotetramat
KEGG compound C18807

Properties:
* Formula: C21H27NO5
* Exact mass: 373.1889
* Mol weight: 373.4428

Classification:
* Pesticides > Pesticides > Insecticides > Others

Cross-references:
* CAS: 203313-25-1
* PubChem: 124489481
* ChEBI: 81975
